# compound 53 [PMID: 19631533]
Type: synthetic organic

Targets:
- phosphodiesterase 5A [PDE5A] (inhibitor, inhibition, selective; pIC50 10.3; human; PMID 19631533)
- phosphodiesterase 6A [PDE6A] (inhibitor, inhibition; pIC50 8.0; human; PMID 19631533)